Schematic representation of the ribonuclease activity of IRE1 and RNaseL showing cross-talk between the paths catalysed by the enzymes
Can’t RIDD off viruses. Sankar Bhattacharyya. Front Microbiol. 2014;5:292. PMC4061530, FIGURE 1

Schematic representation of the ribonuclease activity of IRE1 and RNaseL showing cross-talk between the paths catalysed by the enzymes. The figure shows activation of RNase activity following dimerization triggered by either accumulation of unfolded proteins in the ER-lumen or synthesis of 2–5A by the enzyme OAS, respectively, for IRE1 and RNaseL. The cleavage of Xbp1u by IRE1 releases an intron thus generating Xbp1s. The IRE1 targets in RIDD pathway or all RNaseL substrates are shown to undergo degradative cleavage. The cleavage products generated through degradation of the respective substrate is shown to potentially interact with RIG-I thereby leading to Interferon secretion and trans-activation of Oas genes through Interferon signaling. Abbreviations: RIG-I = retinoic acid inducible gene-I, Ifnb = interferon beta gene loci, IFN = interferons, ISG = interferon-sensitive genes, 2–5A = 2′–5′ oligoadenylates.

Possible Homo sapiens genes, matched automatically to the figure's text: RNASEL, RNASE1, XBP1
